Compound: Piperyline
KEGG compound C10174
Also called: Trichostachine

Properties
- Formula: C16H17NO3
- Exact mass: 271.1208
- Mol weight: 271.31

Cross-references
- CAS: 25924-78-1
- PubChem: 12360
- ChEBI: 9691
- KNApSAcK: C00002076
- J-GLOBAL: J17.360F
